Curated chemical-gene interactions, Comparative Toxicogenomics Database
Organism: Canis lupus familiaris

The compound results in decreased activity of protein:
- PLCG1 (PMID 2001791)

Interactions in context:
- dipalmitoylphosphatidic acid inhibits the reaction [the compound results in decreased activity of PLCG1 protein] (PMID 2001791)

Compound: 1,2-Dipalmitoylphosphatidylcholine (MeSH D015060)
